S-adenosylmethioninamine biosynthesis in Halorhodospira halophila (strain DSM 244 / SL1) (Ectothiorhodospira halophila (strain DSM 244 / SL1))

Class: Amine and polyamine biosynthesis

Sub-pathway: S-adenosylmethioninamine from S-adenosyl-L-methionine
Step 1 of 1: S-adenosylmethionine decarboxylase proenzyme, gene speD (Hhal_2078), UniProt A1WYT0, EC 4.1.1.50
  S-adenosyl-L-methionine + H(+) = S-adenosyl 3-(methylsulfanyl)propylamine + CO2 [RHEA:15981]
  Cofactors: pyruvate
  Function: Catalyzes the decarboxylation of S-adenosylmethionine to S-adenosylmethioninamine (dcAdoMet), the propylamine donor required for the synthesis of the polyamines spermine and spermidine from the diamine putrescine.
  Evidence for the pathway: by sequence model
